Caption: A hypothetical diagram of possible sites of action of non-opioids in the regulatory pathway of MMPs. TNF-α and IL-1 activates the MAPKs ERK1/2, p38, and JNK, which results in phosphorylation of the components of AP-1, and the upregulation of MMPs. Activation of MAPKs also may result in upregulation of secondary mediators such as, IL-6 or PGE2. IL-6 via the JAK/STAT pathway may upregulate MMPs. PGE2via EP4 receptors activates adenylyl cyclase leading to the formation of cAMP that interfere with the activation of ERK. NFκB is also involved in the regulation of MMPs expression. Non-opioids interfere with synthesis of PGE2, the degradation of c-AMP and also regulate various cytokines. They regulate AP-1, NFκB and MAPKs. It should be noted that non-opioids have different effects on these targets in different cells and under different experimental conditions
Paper: Mechanisms of Non-Opioid Analgesics Beyond Cyclooxygenase Enzyme Inhibition. May Hamza, et al. Curr Mol Pharmacol. ;2(1):1-14. PMC2749259, F3
Pathway figure: Hypothetical diagram of possible sites of action of non-opioids in the regulatory pathway of MMPs
